Relations of Homo sapiens POU3F4 in Comparative Toxicogenomics Database, through Pathway Commons
Pathway Commons computed the links between genes from records about chemicals. Many just mean that two genes share a chemical or a treatment in the cited papers.

POU3F4 is affected by (R)-pantothenic acid [PMID 19397697]; CGP 52608 [PMID 28238834]; arsenite(3-) [PMID 23974009]; benzo[a]pyrene [PMID 27901495]; rotenone [PMID 29955902].
POU3F4 is in a complex with RORA.